L-isoleucine biosynthesis in Marinobacter nauticus (strain ATCC 700491 / DSM 11845 / VT8) (Marinobacter aquaeolei)

Class: Amino-acid biosynthesis

Sub-pathway: L-isoleucine from 2-oxobutanoate
Step 2 of 4: Ketol-acid reductoisomerase (NADP(+)), gene ilvC (Maqu_0884), UniProt A1TZ11, EC 1.1.1.86
  (2R)-2,3-dihydroxy-3-methylbutanoate + NADP(+) = (2S)-2-acetolactate + NADPH + H(+) [RHEA:22068]
  (2R,3R)-2,3-dihydroxy-3-methylpentanoate + NADP(+) = (S)-2-ethyl-2-hydroxy-3-oxobutanoate + NADPH + H(+) [RHEA:13493]
  Cofactors: Mg(2+)
  Function: Involved in the biosynthesis of branched-chain amino acids (BCAA). Catalyzes an alkyl-migration followed by a ketol-acid reduction of (S)-2-acetolactate (S2AL) to yield (R)-2,3-dihydroxy-isovalerate. In the isomerase reaction, S2AL is rearranged via a Mg-dependent methyl migration to produce 3-hydroxy-3-methyl-2-ketobutyrate (HMKB). In the reductase reaction, this 2-ketoacid undergoes a metal-dependent reduction by NADPH to yield (R)-2,3-dihydroxy-isovalerate.
  Evidence for the pathway: by sequence model
